Organism: Rhizobium etli (strain CIAT 652)

Member: Glycerol-3-phosphate dehydrogenase [NAD(P)+], gene gpsA (RHECIAT_CH0004186), UniProt B3PQA3, EC 1.1.1.94
  dihydroxyacetone phosphate + NADH + H(+) => sn-glycerol 3-phosphate + NAD(+) [RHEA:11092]
  dihydroxyacetone phosphate + NADPH + H(+) => sn-glycerol 3-phosphate + NADP(+) [RHEA:11096]
  Location: Cytoplasm
  Function: Catalyzes the reduction of the glycolytic intermediate dihydroxyacetone phosphate (DHAP) to sn-glycerol 3-phosphate (G3P), the key precursor for phospholipid synthesis.
  Evidence for the pathway: by sequence model

Pathway: glycerophospholipid metabolism (membrane lipid metabolism) in Rhizobium etli (strain CIAT 652).
